direct blue 15
Danio rerio, Comparative Toxicogenomics Database, MeSH C035549

Effects on cell and tissue processes:
- [Water Pollutants, Chemical results in increased abundance of direct blue 15] which results in decreased hatching, in Zygote, Embryo, Nonmammalian (PMID 31392637)
